fabI, enoyl-[acyl-carrier-protein] reductase, NADH-dependent (Escherichia coli K-12)
============================================================

Lipid-related gene in the LIPID MAPS Proteome Database (LMP007721). Gene ID 945870. UniProt P0AEK4.

Synonyms: ECK1283; JW1281; envM; gts; qmeA
Summary: fabI is an essential gene. [More information is available at EcoGene: EG11528]. The FabI protein is an enoyl acyl carrier protein reductase which catalyzes an essential step in fatty acid biosynthesis. [More information is available at EcoCyc: EG11528].
Biophysicochemical Properties: Kinetic parameters: KM=3.3 uM for trans-2-dodecenoyl-ACP (DD-ACP)(at 25 degrees Celsius and pH 8) {ECO:0000269 PubMed:17012233, ECO:0000269 PubMed:8119879}; KM=22 uM for crotonyl-ACP (at 30 degrees Celsius and pH 7.5) {ECO:0000269 PubMed:17012233, ECO:0000269 PubMed:8119879}; KM=24 uM for trans-2-dodecenoyl-CoA (DD-CoA)(at 25 degrees Celsius and pH 8) {ECO:0000269 PubMed:17012233, ECO:0000269 PubMed:8119879}; KM=2700 uM for crotonyl-CoA (at 30 degrees Celsius and pH 7.5) {ECO:0000269 PubMed:17012233, ECO:0000269 PubMed:8119879};
Catalytic Activity: An acyl-[acyl-carrier protein] + NAD(+) = a trans-2,3-dehydroacyl-[acyl-carrier protein] + NADH. {ECO:0000269 PubMed:8119879}.
Enzyme Regulation: Inhibited by diazaborines, triclosan (5-chloro- 2-2,4-dichlorophenoxyphenol), 1,4-disubstituted imidazoles, 1,4- benzodiazepine derivatives, naphthyridinone derivatives, luteolin and curcumin. {ECO:0000269 PubMed:10398587, ECO:0000269 PubMed:10493822, ECO:0000269 PubMed:11514139, ECO:0000269 PubMed:12109908, ECO:0000269 PubMed:12699381, ECO:0000269 PubMed:19959361, ECO:0000269 PubMed:8119879, ECO:0000269 PubMed:8953047, ECO:0000269 PubMed:9707111}.
Function: Catalyzes the reduction of a carbon-carbon double bond in an enoyl moiety that is covalently linked to an acyl carrier protein (ACP). Involved in the elongation cycle of fatty acid which are used in the lipid metabolism and in the biotin biosynthesis. {ECO:0000269 PubMed:20693992, ECO:0000269 PubMed:7592873, ECO:0000269 PubMed:8119879}.
Pathway: Cofactor biosynthesis; biotin biosynthesis.
Pathway: Lipid metabolism; fatty acid biosynthesis.
Similarity: Belongs to the short-chain dehydrogenases/reductases (SDR) family. FabI subfamily. {ECO:0000305}.
Subunit: Homotetramer. {ECO:0000269 PubMed:10201369, ECO:0000269 PubMed:10398587, ECO:0000269 PubMed:10493822, ECO:0000269 PubMed:10595560, ECO:0000269 PubMed:11514139, ECO:0000269 PubMed:12109908, ECO:0000269 PubMed:12699381, ECO:0000269 PubMed:8953047}.
KEGG pathways: Biotin metabolism; Fatty acid biosynthesis; Fatty acid biosynthesis, elongation; Fatty acid metabolism; Metabolic pathways; Pimeloyl-ACP biosynthesis, BioC-BioH pathway, malonyl-ACP => pimeloyl-ACP
BioCyc pathways: 8-amino-7-oxononanoate biosynthesis I; biotin biosynthesis I; cis-dodecenoyl biosynthesis; cis-vaccenate biosynthesis; fatty acid elongation -- saturated; palmitate biosynthesis II (bacteria and plants); palmitoleate biosynthesis I; superpathway of fatty acid biosynthesis I (E. coli); superpathway of fatty acids biosynthesis (E. coli); superpathway of unsaturated fatty acids biosynthesis (E. coli)
GO function: enoyl-[acyl-carrier-protein] reductase (NADH) activity (IDA); identical protein binding (IDA)
GO process: biotin biosynthetic process (IMP); fatty acid elongation (IDA); lipid biosynthetic process (IDA); protein homotetramerization (IDA); response to antibiotic (IEA)
GO component: membrane (IDA)
Domains: Enoyl-ACP_Rdtase_NADH; Glucose/ribitol dehydrogenase; NAD(P)-binding domain